MNXR154027: 4-methyl-3-oxo-hexanoyl-ACP malonyl-acyl-carrier-protein C-acyltransferase decarboxylating

Reaction: 2-methylbutyryl-ACP + carboxyacetyl-[acyl-carrier protein] = 4-methyl-3-oxo-hexanoyl-ACP + CO2 + acyl carrier protein
Not balanced or not checked.

The same reaction in each source database:
- BiGG 4M3OHAT (4-methyl-3-oxo-hexanoyl-ACP malonyl-acyl-carrier-protein C-acyltransferase decarboxylating): Acyl carrier protein + CO2 CO2 + 4-methyl-3-oxo-hexanoyl-ACP = H+ + Malonyl-[acyl-carrier protein] + 2-methylbutyryl-ACP
